Pathway figure: NSAIDs perturbed genes related to thrombosis, fibrinolysis, and PAR signaling
Paper: Gene Expression Profile of Coronary Artery cells Treated with Non-steroidal Anti-inflammatory Drugs Reveals Off-target Effects. Sanjeewani T. Palayoor, et al. J Cardiovasc Pharmacol. ;59(6):487-499. PMC3370396, F6
Candidate Homo sapiens genes, from OCR of the figure and alias matching: TF, APC, PLG, FN1, PLAT

Caption: NSAIDs perturbed genes related to thrombosis, fibrinolysis, and PAR signaling. Thrombin cleaves Fibrinogen (FGA) to form insoluble fibrin monomers (Box 1). Fibronectin (FN1) and thrombospondin 1 (TSP1) bind to fibrinogen, and are positive regulators of blood coagulation. Glycoprotein 1b (GP1BA) functions as a receptor for von Willebrand factor. Fibrin and fibrinogen are further degraded by plasmin (Box 2, 3). Plasmin is derived from cleavage of proenzyme plasminogen (PLG) by tissue-type plasminogen activator (PLAT). Annexin 2 (ANAX2) forms a heterotetramer with S100 family protein p11 and serves as a cofactor for plasmin generation. Tissue factor pathway inhibitor (TFPI-2) and protein C (PROC) are key components of anticoagulant pathways. Thrombin and other coagulation proteases (factor Xa, VIIa) activate protease activator receptors PAR1 or PAR2 (Box 4) which initiate G protein-mediated intracellular signaling, leading to cell type dependent pro-inflammatory or protective responses in endothelial and smooth muscle cells. Genes down-regulated by NSAIDs are shown in light gray. Genes up-regulated by NSAIDs are shown in dark gray.
